hexadecanoate + ATP + H(+) = hexadecanoyl-AMP + diphosphate
Rhea reaction RHEA:43708

Left side:
- hexadecanoate: CHEBI:7896; formula C16H31O2, charge -1; SMILES CCCCCCCCCCCCCCCC(=O)[O-]
- ATP [ATP(4−)]: CHEBI:30616; formula C10H12N5O13P3, charge -4; SMILES Nc1ncnc2c1ncn2[C@@H]1O[C@H](COP(=O)([O-])OP(=O)([O-])OP(=O)([O-])[O-])[C@@H](O)[C@H]1O
- H(+) [hydron]: CHEBI:15378; formula H, charge 1; SMILES [H+]
Right side:
- hexadecanoyl-AMP [hexadecanoyl-AMP(1−)]: CHEBI:83627; formula C26H43N5O8P, charge -1; SMILES CCCCCCCCCCCCCCCC(=O)OP(=O)([O-])OC[C@H]1O[C@@H](n2cnc3c(N)ncnc32)[C@H](O)[C@@H]1O
- diphosphate [diphosphate(3−)]: CHEBI:33019; formula HO7P2, charge -3; SMILES O=P([O-])([O-])OP(=O)([O-])O
Reaction SMILES (left to right): CCCCCCCCCCCCCCCC(=O)[O-].NC1=NC=NC2=C1N=CN2[C@@H]1O[C@H](COP(=O)([O-])OP(=O)([O-])OP(=O)([O-])[O-])[C@@H](O)[C@H]1O.[H+]>>CCCCCCCCCCCCCCCC(=O)OP(=O)([O-])OC[C@H]1O[C@@H](N2C=NC3=C2N=CN=C3N)[C@H](O)[C@@H]1O.O=P([O-])([O-])OP(=O)([O-])O
Status: approved, chemically balanced.
Cross-references: MetaCyc RXN-17320; KEGG R12396
Comment: RHEA:43708 part of RHEA:59164 RHEA:43708 part of RHEA:63628
Specific form of: a long-chain fatty acid + ATP + H(+) = a long-chain fatty acyl-AMP + diphosphate (RHEA:52336)

Enzymes curated in Swiss-Prot (7 proteins, 2 organisms):
- Mycobacterium tuberculosis (strain ATCC 25618 / H37Rv): fadD32, Long-chain-fatty-acid--AMP ligase FadD32 (O53580; physiological direction left-to-right; experimental; PMID:19182784, PMID:19477415); fadD26, Long-chain-fatty-acid--AMP ligase FadD26 (P9WQ43; physiological direction left-to-right; experimental; PMID:19182784); fadD23, Long-chain-fatty-acid--AMP ligase FadD23 (P9WQ47; physiological direction left-to-right; experimental; PMID:19182784); fadD10, Medium/long-chain-fatty-acid--[acyl-carrier-protein] ligase FadD10 (P9WQ55; physiological direction left-to-right; curator inference; PMID:22451903, PMID:23625916); fadD28, Long-chain-fatty-acid--AMP ligase FadD28 (P9WQ59; physiological direction left-to-right; experimental; PMID:19182784); car, Carboxylic acid reductase (Q50631; physiological direction left-to-right; experimental; PMID:19182784)
- Mycolicibacterium smegmatis (strain ATCC 700084 / mc(2)155) (Mycobacterium smegmatis): mbtM, Medium/long-chain-fatty-acid--[acyl-carrier-protein] ligase MbtM (A0QUA1; physiological direction left-to-right; experimental; PMID:23935107)

Literature: PMID:23625916, PMID:19477415, PMID:19182784, PMID:22451903, PMID:17389997, PMID:17768256
